Mppe1, metallophosphoesterase 1 (Rattus norvegicus)
===================================================

Lipid-related gene in the LIPID MAPS Proteome Database (LMP013434). Gene ID 361344. UniProt B1WC86.

Map Location: 18q12.1
EC Number: 3.1.-.-
Cofactor: Name=Mn(2+); Xref=ChEBI:CHEBI:29035; Evidence= ; Note=Binds 2 manganese ions per subunit. ;
Function: Metallophosphoesterase required for transport of GPI- anchor proteins from the endoplasmic reticulum to the Golgi. Acts in lipid remodeling steps of GPI-anchor maturation by mediating the removal of a side-chain ethanolamine-phosphate (EtNP) from the second Man (Man2) of the GPI intermediate, an essential step for efficient transport of GPI-anchor proteins (By similarity)
Similarity: Belongs to the metallophosphoesterase superfamily. MPPE1 family
Subcellular Location: Golgi apparatus, cis-Golgi network membrane {ECO:0000250}; Multi-pass membrane protein . Endoplasmic reticulum-Golgi intermediate compartment membrane {ECO:0000250}; Multi-pass membrane protein . Note=Also localizes to endoplasmic reticulum exit site
Subunit: Interacts with GPI-anchor proteins. Interacts with TMED10 (By similarity)
GO function: GPI anchor binding (ISS); manganese ion binding (ISS); phosphoric diester hydrolase activity (ISS)
GO process: ER to Golgi vesicle-mediated transport (ISS); GPI anchor biosynthetic process (ISS)
GO component: cis-Golgi network (ISS); endoplasmic reticulum exit site (ISS); endoplasmic reticulum-Golgi intermediate compartment (ISS); Golgi apparatus (IEA); integral component of membrane (IEA)
Domains: Calcineurin-like phosphoesterase domain, apaH type; Metallo-dependent phosphatase-like